DNM1L (Homo sapiens): relations recorded in Comparative Toxicogenomics Database
Gene-to-gene relations here were derived automatically, often by joining two papers through a shared chemical. They need not mean that one gene acts on the other.

DNM1L changes the state of CYCS [PMID 21160028].
DNM1L controls expression of ATF4 [PMID 37748667]; ATF5 [PMID 37748667]; BAX [PMID 37084995]; BCL2 [PMID 37084995]; CASP3 [PMID 29241732, 31253394, 37084995]; CASP9 [PMID 29241732, 37084995]; DDIT3 [PMID 37748667]; HMOX1 [PMID 37084995]; OPA1 [PMID 37748667].
DNM1L has its expression controlled by BMAL1 [PMID 30316844]; CSNK2A1 [PMID 37156403]; DTYMK [PMID 28683400]; INS [PMID 28628672]; MAOA [PMID 35202708]; MIR34A [PMID 28302704]; PINK1 [PMID 24792327]; STUB1 [PMID 33472166]; TNF.
DNM1L has its state changed by OGA; PINK1 [PMID 19492085]; PPP3CB [PMID 31830493]; PTGS2 [PMID 18840450, 20307494].
DNM1L is affected by (+)-epicatechin-3-O-gallate [PMID 29061316]; (-)-epigallocatechin 3-gallate [PMID 29061316]; 17beta-estradiol [PMID 34023961]; 17beta-hydroxy-5alpha-androstan-3-one [PMID 29581250]; 2,2',4,4'-Tetrabromodiphenyl ether [PMID 30714368]; 2,3,7,8-tetrachlorodibenzodioxine [PMID 19465110, 19684285]; 2-methylcholine [PMID 21179406]; 2-palmitoylglycerol [PMID 37199045]; 3-chloropropane-1,2-diol [PMID 33651226, 35149085]; 3-isobutyl-1-methyl-7H-xanthine [PMID 28628672]; 4,5,6,7-TETRABROMOBENZOTRIAZOLE [PMID 37156403]; 4-phenylbutyric acid [PMID 33651226]; Aflatoxin B2 alpha [PMID 30157460]; CCCP [PMID 28940366]; Enterolactone [PMID 19167446]; Evodiamine [PMID 34808100]; FR900359 [PMID 37730182]; Galactose [PMID 28302704]; Glucose [PMID 27684054, 30144576, 31115753, 33962019]; L-BMAA [PMID 27796937]; N-acetyl-L-cysteine [PMID 37084995]; N-methyl-4-phenylpyridinium [PMID 21615675, 33472166]; Nicotine [PMID 21554491]; Polystyrenes [PMID 37084995]; Resveratrol [PMID 23557933].
DNM1L is affected by Sanggenon C [PMID 36256535]; Verapamil [PMID 31830493, 34023961]; XAV939 [PMID 37748667]; acetaldehyde [PMID 35158046]; aconitine [PMID 33945864]; acrolein [PMID 32699268]; aflatoxin B1 [PMID 30157460]; alpha-pinene [PMID 32699268]; benzo[a]pyrene [PMID 30157460]; benzo[a]pyrene diol epoxide I [PMID 35940284]; bisphenol A [PMID 28628672, 31344369, 31830493, 37567409]; bisphenol F [PMID 34023961, 34186270]; calcidiol [PMID 34255241]; clorgyline [PMID 35202708]; colforsin daropate hydrochloride [PMID 24792327]; coumestrol [PMID 19167446]; cycloheximide [PMID 19684285]; cyclosporin A [PMID 25562108, 34023961]; deguelin [PMID 33512557]; desferrioxamine B [PMID 33962019]; dexamethasone [PMID 28628672]; diallyl trisulfide [PMID 31115753]; dicrotophos [PMID 28302478]; diosgenin [PMID 35149085]; doxorubicin [PMID 29729358, 29966675, 34933056, 37499777].
DNM1L is affected by efavirenz [PMID 28940366]; enzyme inhibitor [PMID 23301498]; ethanol [PMID 35158046]; fenbendazole [PMID 35569513]; fenofibrate [PMID 32730863]; fructose [PMID 32730863]; gallic acid [PMID 29061316]; gallocatechin [PMID 29061316]; hexadecanoic acid [PMID 32730863]; homocysteine [PMID 33751715]; hydrogen peroxide [PMID 21179406, 29061316, 30316844, 35202708]; indometacin [PMID 28628672]; ivermectin [PMID 32959892]; mangiferin [PMID 28071871]; melatonin [PMID 29183837, 33962019]; methylmercury compound [PMID 28071871]; oleic acid [PMID 36273635]; oxidopamine [PMID 22821850, 31705926]; ozone [PMID 32699268]; paracetamol [PMID 25704631]; paraquat [PMID 28215578, 34811946, 35511227]; polyphenol [PMID 30316844]; potassium dichromate [PMID 32980475, 37146930]; pyrroloquinoline quinone [PMID 30240821]; rotenone [PMID 23186747, 26770656, 28071871, 28526446, 29183837, 30240821 and 4 more].
DNM1L is affected by sarpogrelate [PMID 35202708]; silibinin [PMID 35158046]; simvastatin [PMID 20045437]; sulforaphane [PMID 27993529]; tacrolimus hydrate; tetrachloromethane [PMID 30368983, 35202708]; thapsigargin [PMID 28940366]; trifloxystrobin [PMID 27853101]; volatile organic compound [PMID 32699268]; xestospongin C [PMID 33751715].